# phosphoenolpyruvate carboxykinase (ATP)
KEGG ortholog K01610
Symbol: pckA
EC: 4.1.1.49

[Reactions catalysed]
- ATP + Oxaloacetate <=> ADP + Phosphoenolpyruvate + CO2 (R00341)

[Pathways]
- Glycolysis / Gluconeogenesis (map00010)
- Citrate cycle (TCA cycle) (map00020)
- Pyruvate metabolism (map00620)
- Carbon fixation in photosynthetic organisms (map00710)
- Metabolic pathways (map01100)
- Biosynthesis of secondary metabolites (map01110)
- Microbial metabolism in diverse environments (map01120)
- Carbon metabolism (map01200)

[Modules]
- Gluconeogenesis, oxaloacetate => fructose-6P (M00003)
- C4-dicarboxylic acid cycle, phosphoenolpyruvate carboxykinase type (M00170)

[Functional classification]
- Enzymes > 4. Lyases > 4.1  Carbon-carbon lyases > 4.1.1  Carboxy-lyases > 4.1.1.49  phosphoenolpyruvate carboxykinase (ATP)

[Genes in model organisms]
- Saccharomyces cerevisiae (budding yeast): PCK1
- Arabidopsis thaliana (thale cress): PCK1, PCK2
- Escherichia coli K-12 MG1655: pck
- Bacillus subtilis subsp. subtilis 168: pckA
- Oryza sativa japonica (Japanese rice): 4332293, 4348268
- Pseudomonas aeruginosa PAO1: pckA

[Cross-references]
- COG: COG1866
- GO: 0004612

[References]
- Malone S et al. Phosphoenolpyruvate carboxykinase in Arabidopsis: changes in gene expression, protein and activity during vegetative and reproductive development. Plant Cell Physiol 48:441-50 (2007) doi:10.1093/pcp/pcm014
- Medina V et al. Sequence of the pckA gene of Escherichia coli K-12: relevance to genetic and allosteric regulation and homology of E. coli phosphoenolpyruvate carboxykinase with the enzymes from Trypanosoma brucei and Saccharomyces cerevisiae. J Bacteriol 172:7151-6 (1990) PMID:1701430
